L-histidine biosynthesis: steps and enzymes across species

Class: Amino-acid biosynthesis. Curated in 762 organisms.

Sub-pathway: L-histidine from 5-phospho-alpha-D-ribose 1-diphosphate
Step 1 of 9:
- ATP phosphoribosyltransferase (EC 2.4.2.17), 527 proteins: 1-(5-phospho-beta-D-ribosyl)-ATP + diphosphate = 5-phospho-alpha-D-ribose 1-diphosphate + ATP
- ATP phosphoribosyltransferase regulatory subunit, 251 proteins
- ATP phosphoribosyltransferase 1 (EC 2.4.2.17), 1 protein: 1-(5-phospho-beta-D-ribosyl)-ATP + diphosphate = 5-phospho-alpha-D-ribose 1-diphosphate + ATP
- ATP phosphoribosyltransferase 2 (EC 2.4.2.17), 1 protein: 1-(5-phospho-beta-D-ribosyl)-ATP + diphosphate = 5-phospho-alpha-D-ribose 1-diphosphate + ATP
- ATP phosphoribosyltransferase 1, chloroplastic (EC 2.4.2.17), 1 protein: 1-(5-phospho-beta-D-ribosyl)-ATP + diphosphate = 5-phospho-alpha-D-ribose 1-diphosphate + ATP
- ATP phosphoribosyltransferase 2, chloroplastic (EC 2.4.2.17), 1 protein: 1-(5-phospho-beta-D-ribosyl)-ATP + diphosphate = 5-phospho-alpha-D-ribose 1-diphosphate + ATP
- ATP phosphoribosyltransferase, chloroplastic (EC 2.4.2.17), 1 protein: 1-(5-phospho-beta-D-ribosyl)-ATP + diphosphate = 5-phospho-alpha-D-ribose 1-diphosphate + ATP
Step 2 of 9:
- Phosphoribosyl-ATP pyrophosphatase (EC 3.6.1.31), 278 proteins: 1-(5-phospho-beta-D-ribosyl)-ATP + H2O = 1-(5-phospho-beta-D-ribosyl)-5'-AMP + diphosphate + H(+)
- Histidine biosynthesis bifunctional protein HisIE (EC 3.5.4.19, 3.6.1.31), 57 proteins: 1-(5-phospho-beta-D-ribosyl)-ATP + H2O = 1-(5-phospho-beta-D-ribosyl)-5'-AMP + diphosphate + H(+); 1-(5-phospho-beta-D-ribosyl)-5'-AMP + H2O = 1-(5-phospho-beta-D-ribosyl)-5-[(5-phospho-beta-D-ribosylamino)methylideneamino]imidazole-4-carboxamide
- Histidine biosynthesis trifunctional protein (EC 3.5.4.19, 3.6.1.31, 1.1.1.23), 6 proteins: 1-(5-phospho-beta-D-ribosyl)-5'-AMP + H2O = 1-(5-phospho-beta-D-ribosyl)-5-[(5-phospho-beta-D-ribosylamino)methylideneamino]imidazole-4-carboxamide; 1-(5-phospho-beta-D-ribosyl)-ATP + H2O = 1-(5-phospho-beta-D-ribosyl)-5'-AMP + diphosphate + H(+); L-histidinol + 2 NAD(+) + H2O = L-histidine + 2 NADH + 3 H(+)
- Phosphoribosyl-ATP pyrophosphatase 1 (EC 3.6.1.31), 2 proteins: 1-(5-phospho-beta-D-ribosyl)-ATP + H2O = 1-(5-phospho-beta-D-ribosyl)-5'-AMP + diphosphate + H(+)
- Phosphoribosyl-ATP pyrophosphatase 2 (EC 3.6.1.31), 2 proteins: 1-(5-phospho-beta-D-ribosyl)-ATP + H2O = 1-(5-phospho-beta-D-ribosyl)-5'-AMP + diphosphate + H(+)
- Histidine biosynthesis bifunctional protein hisIE, chloroplastic (EC 3.5.4.19, 3.6.1.31), 1 protein: 1-(5-phospho-beta-D-ribosyl)-ATP + H2O = 1-(5-phospho-beta-D-ribosyl)-5'-AMP + diphosphate + H(+); 1-(5-phospho-beta-D-ribosyl)-5'-AMP + H2O = 1-(5-phospho-beta-D-ribosyl)-5-[(5-phospho-beta-D-ribosylamino)methylideneamino]imidazole-4-carboxamide
- Histidine biosynthesis bifunctional protein his7 (EC 3.5.4.19, 3.6.1.31), 1 protein: 1-(5-phospho-beta-D-ribosyl)-5'-AMP + H2O = 1-(5-phospho-beta-D-ribosyl)-5-[(5-phospho-beta-D-ribosylamino)methylideneamino]imidazole-4-carboxamide; 1-(5-phospho-beta-D-ribosyl)-ATP + H2O = 1-(5-phospho-beta-D-ribosyl)-5'-AMP + diphosphate + H(+)
Step 3 of 9:
- Phosphoribosyl-AMP cyclohydrolase (EC 3.5.4.19), 292 proteins: 1-(5-phospho-beta-D-ribosyl)-5'-AMP + H2O = 1-(5-phospho-beta-D-ribosyl)-5-[(5-phospho-beta-D-ribosylamino)methylideneamino]imidazole-4-carboxamide
- Histidine biosynthesis bifunctional protein HisIE (EC 3.5.4.19, 3.6.1.31), 57 proteins: 1-(5-phospho-beta-D-ribosyl)-ATP + H2O = 1-(5-phospho-beta-D-ribosyl)-5'-AMP + diphosphate + H(+); 1-(5-phospho-beta-D-ribosyl)-5'-AMP + H2O = 1-(5-phospho-beta-D-ribosyl)-5-[(5-phospho-beta-D-ribosylamino)methylideneamino]imidazole-4-carboxamide
- Histidine biosynthesis trifunctional protein (EC 3.5.4.19, 3.6.1.31, 1.1.1.23), 6 proteins: 1-(5-phospho-beta-D-ribosyl)-5'-AMP + H2O = 1-(5-phospho-beta-D-ribosyl)-5-[(5-phospho-beta-D-ribosylamino)methylideneamino]imidazole-4-carboxamide; 1-(5-phospho-beta-D-ribosyl)-ATP + H2O = 1-(5-phospho-beta-D-ribosyl)-5'-AMP + diphosphate + H(+); L-histidinol + 2 NAD(+) + H2O = L-histidine + 2 NADH + 3 H(+)
- Histidine biosynthesis bifunctional protein hisIE, chloroplastic (EC 3.5.4.19, 3.6.1.31), 1 protein: 1-(5-phospho-beta-D-ribosyl)-ATP + H2O = 1-(5-phospho-beta-D-ribosyl)-5'-AMP + diphosphate + H(+); 1-(5-phospho-beta-D-ribosyl)-5'-AMP + H2O = 1-(5-phospho-beta-D-ribosyl)-5-[(5-phospho-beta-D-ribosylamino)methylideneamino]imidazole-4-carboxamide
- Phosphoribosyl-AMP cyclohydrolase 1 (EC 3.5.4.19), 1 protein: 1-(5-phospho-beta-D-ribosyl)-5'-AMP + H2O = 1-(5-phospho-beta-D-ribosyl)-5-[(5-phospho-beta-D-ribosylamino)methylideneamino]imidazole-4-carboxamide
- Phosphoribosyl-AMP cyclohydrolase 2 (EC 3.5.4.19), 1 protein: 1-(5-phospho-beta-D-ribosyl)-5'-AMP + H2O = 1-(5-phospho-beta-D-ribosyl)-5-[(5-phospho-beta-D-ribosylamino)methylideneamino]imidazole-4-carboxamide
- Histidine biosynthesis bifunctional protein his7 (EC 3.5.4.19, 3.6.1.31), 1 protein: 1-(5-phospho-beta-D-ribosyl)-5'-AMP + H2O = 1-(5-phospho-beta-D-ribosyl)-5-[(5-phospho-beta-D-ribosylamino)methylideneamino]imidazole-4-carboxamide; 1-(5-phospho-beta-D-ribosyl)-ATP + H2O = 1-(5-phospho-beta-D-ribosyl)-5'-AMP + diphosphate + H(+)
Step 4 of 9:
- 1-(5-phosphoribosyl)-5-[(5-phosphoribosylamino)methylideneamino] imidazole-4-carboxamide isomerase (EC 5.3.1.16), 613 proteins: 1-(5-phospho-beta-D-ribosyl)-5-[(5-phospho-beta-D-ribosylamino)methylideneamino]imidazole-4-carboxamide = 5-[(5-phospho-1-deoxy-D-ribulos-1-ylimino)methylamino]-1-(5-phospho-beta-D-ribosyl)imidazole-4-carboxamide
- Phosphoribosyl isomerase A (EC 5.3.1.16, 5.3.1.24), 18 proteins: 1-(5-phospho-beta-D-ribosyl)-5-[(5-phospho-beta-D-ribosylamino)methylideneamino]imidazole-4-carboxamide = 5-[(5-phospho-1-deoxy-D-ribulos-1-ylimino)methylamino]-1-(5-phospho-beta-D-ribosyl)imidazole-4-carboxamide; N-(5-phospho-beta-D-ribosyl)anthranilate = 1-(2-carboxyphenylamino)-1-deoxy-D-ribulose 5-phosphate
- 1-(5-phosphoribosyl)-5-[(5-phosphoribosylamino)methylideneamino] imidazole-4-carboxamide isomerase 1 (EC 5.3.1.16), 3 proteins: 1-(5-phospho-beta-D-ribosyl)-5-[(5-phospho-beta-D-ribosylamino)methylideneamino]imidazole-4-carboxamide = 5-[(5-phospho-1-deoxy-D-ribulos-1-ylimino)methylamino]-1-(5-phospho-beta-D-ribosyl)imidazole-4-carboxamide
- 1-(5-phosphoribosyl)-5-[(5-phosphoribosylamino)methylideneamino] imidazole-4-carboxamide isomerase 2 (EC 5.3.1.16), 3 proteins: 1-(5-phospho-beta-D-ribosyl)-5-[(5-phospho-beta-D-ribosylamino)methylideneamino]imidazole-4-carboxamide = 5-[(5-phospho-1-deoxy-D-ribulos-1-ylimino)methylamino]-1-(5-phospho-beta-D-ribosyl)imidazole-4-carboxamide
- 1-(5-phosphoribosyl)-5-[(5-phosphoribosylamino)methylideneamino] imidazole-4-carboxamide isomerase HISN3, chloroplastic (EC 5.3.1.16), 2 proteins: 1-(5-phospho-beta-D-ribosyl)-5-[(5-phospho-beta-D-ribosylamino)methylideneamino]imidazole-4-carboxamide = 5-[(5-phospho-1-deoxy-D-ribulos-1-ylimino)methylamino]-1-(5-phospho-beta-D-ribosyl)imidazole-4-carboxamide
Step 5 of 9:
- Imidazole glycerol phosphate synthase subunit HisF (EC 4.3.2.10), 605 proteins: 5-[(5-phospho-1-deoxy-D-ribulos-1-ylimino)methylamino]-1-(5-phospho-beta-D-ribosyl)imidazole-4-carboxamide + L-glutamine = D-erythro-1-(imidazol-4-yl)glycerol 3-phosphate + 5-amino-1-(5-phospho-beta-D-ribosyl)imidazole-4-carboxamide + L-glutamate + H(+)
- Imidazole glycerol phosphate synthase subunit HisH (EC 4.3.2.10, 3.5.1.2), 243 proteins: 5-[(5-phospho-1-deoxy-D-ribulos-1-ylimino)methylamino]-1-(5-phospho-beta-D-ribosyl)imidazole-4-carboxamide + L-glutamine = D-erythro-1-(imidazol-4-yl)glycerol 3-phosphate + 5-amino-1-(5-phospho-beta-D-ribosyl)imidazole-4-carboxamide + L-glutamate + H(+); L-glutamine + H2O = L-glutamate + NH4(+)
- Imidazole glycerol phosphate synthase subunit HisH 1 (EC 4.3.2.10, 3.5.1.2), 12 proteins: 5-[(5-phospho-1-deoxy-D-ribulos-1-ylimino)methylamino]-1-(5-phospho-beta-D-ribosyl)imidazole-4-carboxamide + L-glutamine = D-erythro-1-(imidazol-4-yl)glycerol 3-phosphate + 5-amino-1-(5-phospho-beta-D-ribosyl)imidazole-4-carboxamide + L-glutamate + H(+); L-glutamine + H2O = L-glutamate + NH4(+)
- Imidazole glycerol phosphate synthase subunit HisH 2 (EC 4.3.2.10, 3.5.1.2), 11 proteins: 5-[(5-phospho-1-deoxy-D-ribulos-1-ylimino)methylamino]-1-(5-phospho-beta-D-ribosyl)imidazole-4-carboxamide + L-glutamine = D-erythro-1-(imidazol-4-yl)glycerol 3-phosphate + 5-amino-1-(5-phospho-beta-D-ribosyl)imidazole-4-carboxamide + L-glutamate + H(+); L-glutamine + H2O = L-glutamate + NH4(+)
- Putative imidazole glycerol phosphate synthase subunit hisF2 (EC 4.3.2.10), 6 proteins: 5-[(5-phospho-1-deoxy-D-ribulos-1-ylimino)methylamino]-1-(5-phospho-beta-D-ribosyl)imidazole-4-carboxamide + L-glutamine = D-erythro-1-(imidazol-4-yl)glycerol 3-phosphate + 5-amino-1-(5-phospho-beta-D-ribosyl)imidazole-4-carboxamide + L-glutamate + H(+)
- Imidazole glycerol phosphate synthase subunit hisF1 (EC 4.3.2.10), 5 proteins: 5-[(5-phospho-1-deoxy-D-ribulos-1-ylimino)methylamino]-1-(5-phospho-beta-D-ribosyl)imidazole-4-carboxamide + L-glutamine = D-erythro-1-(imidazol-4-yl)glycerol 3-phosphate + 5-amino-1-(5-phospho-beta-D-ribosyl)imidazole-4-carboxamide + L-glutamate + H(+)
- Imidazole glycerol phosphate synthase hisHF (EC 4.3.2.10, 3.5.1.2), 3 proteins: 5-[(5-phospho-1-deoxy-D-ribulos-1-ylimino)methylamino]-1-(5-phospho-beta-D-ribosyl)imidazole-4-carboxamide + L-glutamine = D-erythro-1-(imidazol-4-yl)glycerol 3-phosphate + 5-amino-1-(5-phospho-beta-D-ribosyl)imidazole-4-carboxamide + L-glutamate + H(+); L-glutamine + H2O = L-glutamate + NH4(+)
- Imidazole glycerol phosphate synthase subunit hisH (EC 4.3.2.10, 3.5.1.2), 3 proteins: 5-[(5-phospho-1-deoxy-D-ribulos-1-ylimino)methylamino]-1-(5-phospho-beta-D-ribosyl)imidazole-4-carboxamide + L-glutamine = D-erythro-1-(imidazol-4-yl)glycerol 3-phosphate + 5-amino-1-(5-phospho-beta-D-ribosyl)imidazole-4-carboxamide + L-glutamate + H(+); L-glutamine + H2O = L-glutamate + NH4(+)
- Putative imidazole glycerol phosphate synthase subunit HisF (EC 4.3.2.10), 2 proteins: 5-[(5-phospho-1-deoxy-D-ribulos-1-ylimino)methylamino]-1-(5-phospho-beta-D-ribosyl)imidazole-4-carboxamide + L-glutamine = D-erythro-1-(imidazol-4-yl)glycerol 3-phosphate + 5-amino-1-(5-phospho-beta-D-ribosyl)imidazole-4-carboxamide + L-glutamate + H(+)
- Imidazole glycerol phosphate synthase hisHF, chloroplastic (EC 4.3.2.10, 3.5.1.2), 1 protein: 5-[(5-phospho-1-deoxy-D-ribulos-1-ylimino)methylamino]-1-(5-phospho-beta-D-ribosyl)imidazole-4-carboxamide + L-glutamine = D-erythro-1-(imidazol-4-yl)glycerol 3-phosphate + 5-amino-1-(5-phospho-beta-D-ribosyl)imidazole-4-carboxamide + L-glutamate + H(+); L-glutamine + H2O = L-glutamate + NH4(+)
- Putative imidazole glycerol phosphate synthase subunit hisF3 (EC 4.3.2.10), 1 protein: 5-[(5-phospho-1-deoxy-D-ribulos-1-ylimino)methylamino]-1-(5-phospho-beta-D-ribosyl)imidazole-4-carboxamide + L-glutamine = D-erythro-1-(imidazol-4-yl)glycerol 3-phosphate + 5-amino-1-(5-phospho-beta-D-ribosyl)imidazole-4-carboxamide + L-glutamate + H(+)
- Imidazole glycerol phosphate synthase subunit HisH 3 (EC 4.3.2.10, 3.5.1.2), 1 protein: 5-[(5-phospho-1-deoxy-D-ribulos-1-ylimino)methylamino]-1-(5-phospho-beta-D-ribosyl)imidazole-4-carboxamide + L-glutamine = D-erythro-1-(imidazol-4-yl)glycerol 3-phosphate + 5-amino-1-(5-phospho-beta-D-ribosyl)imidazole-4-carboxamide + L-glutamate + H(+); L-glutamine + H2O = L-glutamate + NH4(+)
Step 6 of 9:
- Imidazoleglycerol-phosphate dehydratase (EC 4.2.1.19), 488 proteins: D-erythro-1-(imidazol-4-yl)glycerol 3-phosphate = 3-(imidazol-4-yl)-2-oxopropyl phosphate + H2O
- Histidine biosynthesis bifunctional protein HisB (EC 3.1.3.15, 4.2.1.19), 64 proteins: D-erythro-1-(imidazol-4-yl)glycerol 3-phosphate = 3-(imidazol-4-yl)-2-oxopropyl phosphate + H2O; L-histidinol phosphate + H2O = L-histidinol + phosphate
- Imidazoleglycerol-phosphate dehydratase 1, chloroplastic (EC 4.2.1.19), 2 proteins: D-erythro-1-(imidazol-4-yl)glycerol 3-phosphate = 3-(imidazol-4-yl)-2-oxopropyl phosphate + H2O
- Imidazoleglycerol-phosphate dehydratase 2, chloroplastic (EC 4.2.1.19), 2 proteins: D-erythro-1-(imidazol-4-yl)glycerol 3-phosphate = 3-(imidazol-4-yl)-2-oxopropyl phosphate + H2O
- Imidazoleglycerol-phosphate dehydratase 3, chloroplastic (EC 4.2.1.19), 1 protein: D-erythro-1-(imidazol-4-yl)glycerol 3-phosphate = 3-(imidazol-4-yl)-2-oxopropyl phosphate + H2O
- Imidazoleglycerol-phosphate dehydratase, chloroplastic (EC 4.2.1.19), 1 protein: D-erythro-1-(imidazol-4-yl)glycerol 3-phosphate = 3-(imidazol-4-yl)-2-oxopropyl phosphate + H2O
Step 7 of 9:
- Histidinol-phosphate aminotransferase (EC 2.6.1.9), 410 proteins: L-histidinol phosphate + 2-oxoglutarate = 3-(imidazol-4-yl)-2-oxopropyl phosphate + L-glutamate
- Histidinol-phosphate aminotransferase 1 (EC 2.6.1.9), 43 proteins: L-histidinol phosphate + 2-oxoglutarate = 3-(imidazol-4-yl)-2-oxopropyl phosphate + L-glutamate
- Histidinol-phosphate aminotransferase 2 (EC 2.6.1.9), 43 proteins: L-histidinol phosphate + 2-oxoglutarate = 3-(imidazol-4-yl)-2-oxopropyl phosphate + L-glutamate
- Histidinol-phosphate aminotransferase 3 (EC 2.6.1.9), 3 proteins: L-histidinol phosphate + 2-oxoglutarate = 3-(imidazol-4-yl)-2-oxopropyl phosphate + L-glutamate
- Histidinol-phosphate aminotransferase, chloroplastic (EC 2.6.1.9), 2 proteins: L-histidinol phosphate + 2-oxoglutarate = 3-(imidazol-4-yl)-2-oxopropyl phosphate + L-glutamate
- Histidinol-phosphate aminotransferase 1, chloroplastic (EC 2.6.1.9), 1 protein: L-histidinol phosphate + 2-oxoglutarate = 3-(imidazol-4-yl)-2-oxopropyl phosphate + L-glutamate
- Histidinol-phosphate aminotransferase 2, chloroplastic (EC 2.6.1.9), 1 protein: L-histidinol phosphate + 2-oxoglutarate = 3-(imidazol-4-yl)-2-oxopropyl phosphate + L-glutamate
- Histidinol-phosphate aminotransferase (EC 2.6.1.9, 2.6.1.38), 1 protein: L-histidinol phosphate + 2-oxoglutarate = 3-(imidazol-4-yl)-2-oxopropyl phosphate + L-glutamate; L-histidine + 2-oxoglutarate = 3-(imidazol-5-yl)pyruvate + L-glutamate
- Putative histidine biosynthesis bifunctional protein HisCD (EC 1.1.1.23, 2.6.1.9), 1 protein: L-histidinol phosphate + 2-oxoglutarate = 3-(imidazol-4-yl)-2-oxopropyl phosphate + L-glutamate; L-histidinol + 2 NAD(+) + H2O = L-histidine + 2 NADH + 3 H(+)
Step 8 of 9:
- Histidine biosynthesis bifunctional protein HisB (EC 3.1.3.15, 4.2.1.19), 64 proteins: D-erythro-1-(imidazol-4-yl)glycerol 3-phosphate = 3-(imidazol-4-yl)-2-oxopropyl phosphate + H2O; L-histidinol phosphate + H2O = L-histidinol + phosphate
- Histidinol-phosphatase (EC 3.1.3.15), 10 proteins: L-histidinol phosphate + H2O = L-histidinol + phosphate
- Probable histidinol-phosphatase (EC 3.1.3.15), 4 proteins: L-histidinol phosphate + H2O = L-histidinol + phosphate
- Bifunctional phosphatase IMPL2, chloroplastic (EC 3.1.3.15, 3.1.3.25, 3.1.3.93), 1 protein: a myo-inositol phosphate + H2O = myo-inositol + phosphate; L-histidinol phosphate + H2O = L-histidinol + phosphate; beta-L-galactose 1-phosphate + H2O = L-galactose + phosphate
Step 9 of 9:
- Histidinol dehydrogenase (EC 1.1.1.23), 205 proteins: L-histidinol + 2 NAD(+) + H2O = L-histidine + 2 NADH + 3 H(+)
- Histidine biosynthesis trifunctional protein (EC 3.5.4.19, 3.6.1.31, 1.1.1.23), 6 proteins: 1-(5-phospho-beta-D-ribosyl)-5'-AMP + H2O = 1-(5-phospho-beta-D-ribosyl)-5-[(5-phospho-beta-D-ribosylamino)methylideneamino]imidazole-4-carboxamide; 1-(5-phospho-beta-D-ribosyl)-ATP + H2O = 1-(5-phospho-beta-D-ribosyl)-5'-AMP + diphosphate + H(+); L-histidinol + 2 NAD(+) + H2O = L-histidine + 2 NADH + 3 H(+)
- Histidinol dehydrogenase, chloroplastic (EC 1.1.1.23), 3 proteins: L-histidinol + 2 NAD(+) + H2O = L-histidine + 2 NADH + 3 H(+)
- Histidinol dehydrogenase 1 (EC 1.1.1.23), 2 proteins: L-histidinol + 2 NAD(+) + H2O = L-histidine + 2 NADH + 3 H(+)
- Histidinol dehydrogenase 2 (EC 1.1.1.23), 2 proteins: L-histidinol + 2 NAD(+) + H2O = L-histidine + 2 NADH + 3 H(+)
- Putative histidine biosynthesis bifunctional protein HisCD (EC 1.1.1.23, 2.6.1.9), 1 protein: L-histidinol phosphate + 2-oxoglutarate = 3-(imidazol-4-yl)-2-oxopropyl phosphate + L-glutamate; L-histidinol + 2 NAD(+) + H2O = L-histidine + 2 NADH + 3 H(+)
- Putative histidinol dehydrogenase (EC 1.1.1.23), 1 protein: L-histidinol + 2 NAD(+) + H2O = L-histidine + 2 NADH + 3 H(+)
